One subsystem of Sco-GEM, a genome-scale metabolic model of Streptomyces coelicolor A3(2): 2 reactions and 1 gene.
The model file names no subsystems; reactions are grouped by the subsystem or pathway that their identifiers have in BiGG, VMH, KEGG or MetaCyc, so a group may be only a fragment of its pathway.

reaction | equation | compartment | EC | gene rule | PMID
S-adenosyl-L-methionine:methylarsonite As-methyltransferase | S-Adenosyl-L-methionine + methylarsonite → S-Adenosyl-L-homocysteine + cacodylate + 2 H+ | cytoplasm | 2.1.1.137 | G_SCO3452 [SCO3452] | -
S-adenosyl-L-methionine:arsenite As-methyltransferase | S-Adenosyl-L-methionine + arsenite → S-Adenosyl-L-homocysteine + H+ + methylarsonate | cytoplasm | 2.1.1.137 | G_SCO3452 [SCO3452] | -

Subsystem: arsenate detoxification I (glutaredoxin)